Genome-scale metabolic model of Staphylococcus epidermidis ATCC 12228 (BioModels MODEL2012220002): sep00362
Organism: Staphylococcus epidermidis ATCC 12228
9 reactions and 3 genes.

- H2O + 2-Hydroxyhepta-2-4-dienedioate → 2,4-Dihydroxyhept-2-enedioate in the cytosol. 2hh24dd hydratase, encoded by NP_765911.1. MetaNetX MNXR137939, MNXR81344.
- 2 Acetyl-CoA ⇌ Acetoacetyl-CoA + CoA in the cytosol. Acetyl-CoA C-acetyltransferase (EC 2.3.1.9), encoded by NP_763901.1 or NP_765939.1. Rhea 21036, 21037; KEGG R00238; MetaNetX MNXR95194, MNXR341.
- Acetyl-CoA + Butanoyl-CoA ⇌ 3-Oxohexanoyl-CoA + CoA in the cytosol. Acetyl-CoA C-acyltransferase (butanoyl-CoA) (r) (EC 2.3.1.16, 2.3.1.9), encoded by NP_763901.1 or NP_765939.1. Rhea 31111, 31112; KEGG R01177; MetaNetX MNXR95196, MNXR343.
- Acetyl-CoA + Hexanoyl-CoA (n-C6:0CoA) ⇌ 3-Oxooctanoyl-CoA + CoA in the cytosol. Acetyl-CoA C-acyltransferase (hexanoyl-CoA) (r) (EC 2.3.1.9), encoded by NP_763901.1. Rhea 31203, 31204; KEGG R04747; MetaNetX MNXR95197, MNXR344.
- Acetyl-CoA + Octanoyl-CoA (n-C8:0CoA) ⇌ 3-Oxodecanoyl-CoA + CoA in the cytosol. Acetyl-CoA C-acyltransferase (octanoyl-CoA) (r) (EC 2.3.1.16, 2.3.1.9), encoded by NP_763901.1. Rhea 31087, 31088; KEGG R03778; MetaNetX MNXR95198, MNXR345.
- Acetyl-CoA + Decanoyl-CoA (n-C10:0CoA) ⇌ 3-Oxododecanoyl-CoA + CoA in the cytosol. Acetyl-CoA C-acyltransferase (decanoyl-CoA) (r) (EC 2.3.1.9), encoded by NP_763901.1. Rhea 31183, 31184; KEGG R04742; MetaNetX MNXR95199, MNXR346.
- Acetyl-CoA + Dodecanoyl-CoA (n-C12:0CoA) ⇌ 3-Oxotetradecanoyl-CoA + CoA in the cytosol. Acetyl-CoA C-acyltransferase (dodecanoyl-CoA) (r) (EC 2.3.1.16, 2.3.1.9), encoded by NP_763901.1. Rhea 31091, 31092; KEGG R03858; MetaNetX MNXR95201, MNXR347.
- Acetyl-CoA + Tetradecanoyl-CoA (n-C14:0CoA) ⇌ 3-Oxohexadecanoyl-CoA + CoA in the cytosol. Acetyl-CoA C-acyltransferase (tetradecanoyl-CoA) (r) (EC 2.3.1.155, 2.3.1.16, 2.3.1.9), encoded by NP_763901.1. Rhea 18161, 18162; KEGG R03991; MetaNetX MNXR95203, MNXR348.
- H2O + 2-Oxopent-4-enoate → 4-Hydroxy-2-oxopentanoate in the cytosol. 2-oxopent-4-enoate hydratase (EC 4.2.1.80), encoded by NP_765911.1. Rhea 22580, 22581; KEGG R02601; MetaNetX MNXR126136, MNXR102198.